iECSE_1348: Unassigned
Organism: Escherichia coli SE11
27 reactions and 34 genes.

- Trans-Aconitate <-> Cis-Aconitate in the cytosol. Aconitate isomerase (spontaneous) (EC 5.3.3.7), spontaneous (no gene).
- Trans-Aconitate + S-Adenosyl-L-methionine -> E-3-carboxy-2-pentenedioate 6-methyl ester + S-Adenosyl-L-homocysteine in the cytosol. Trans-aconitate methyltransferase (EC 2.1.1.144), encoded by ECSE_1609.
- Applipoprotein + Phosphatidylethanolamine (dihexadecanoyl, n-C16:0) -> 2-Acyl-sn-glycero-3-phosphoethanolamine (n-C16:0) + Lipoprotein in the periplasm. Apolipoprotein N-acyltransferase (phosphatidylethanolamine, periplasm), encoded by ECSE_0728 and ECSE_1800.
- Applipoprotein + Phosphatidylglycerol (dihexadecanoyl, n-C16:0) -> 2-Acyl-sn-glycero-3-phosphoglycerol (n-C16:0) + Lipoprotein in the periplasm. Apolipoprotein N-acyltransferase (phosphatidylglycerol, periplasm), encoded by ECSE_0728 and ECSE_1800.
- Choline + Nicotinamide adenine dinucleotide -> Betaine aldehyde + H+ + Nicotinamide adenine dinucleotide - reduced in the cytosol. Choline dehydrogenase (EC 1.1.1.1), encoded by ECSE_0332.
- Betaine aldehyde + H2O + Nicotinamide adenine dinucleotide -> Glycine betaine + 2 H+ + Nicotinamide adenine dinucleotide - reduced in the cytosol. Betaine-aldehyde dehydrogenase (EC 1.2.1.8), encoded by ECSE_0333.
- Betaine aldehyde + H2O + Nicotinamide adenine dinucleotide phosphate -> Glycine betaine + 2 H+ + Nicotinamide adenine dinucleotide phosphate - reduced in the cytosol. Betaine-aldehyde dehydrogenase (EC 1.2.1.8), encoded by ECSE_0333.
- 2 Hydrogen peroxide -> 2 H2O + O2 in the cytosol. Catalase (EC 1.11.1.21, 1.11.1.6), encoded by ECSE_1902 or ECSE_4236. Closed in the default model.
- ATP + CO2 + Ammonium <-> ADP + Carbamoyl phosphate + 2 H+ in the cytosol. Carbamate kinase (EC 2.7.2.2), encoded by ECSE_0546 or ECSE_0343 or ECSE_3138.
- Hydrogen cyanide + Thiosulfate -> H+ + Sulfite + Thiocyanate in the cytosol. Cyanide sulfurtransferase (EC 2.8.1.1), encoded by ECSE_3691.
- Periplasmic protein disulfide isomerase I (reduced) [periplasm] + Ubiquinone-8 [cytosol] -> Periplasmic protein disulfide isomerase I (oxidized) [periplasm] + Ubiquinol-8 [cytosol]. DsbA protein reoxidation reaction (aerobic), encoded by ECSE_4141 and ECSE_1233.
- Periplasmic protein disulfide isomerase I (reduced) [periplasm] + Menaquinone 8 [cytosol] -> Periplasmic protein disulfide isomerase I (oxidized) [periplasm] + Menaquinol 8 [cytosol]. DsbA protein reoxidation reaction (anaerobic), encoded by ECSE_4141 and ECSE_1233.
- Protein disulfide isomerase II (oxidized) + 2 Reduced glutathione -> Protein disulfide isomerase II (reduced) + Oxidized glutathione in the periplasm. DsbC:glutathione thiotransferase, encoded by ECSE_3156.
- Fused thiol:disulfide interchange protein (oxidized) + Reduced thioredoxin -> Fused thiol:disulfide interchange protein (reduced) + Oxidized thioredoxin in the cytosol. DsbD reductase, encoded by (ECSE_4435 and ECSE_2871) or (ECSE_4435 and ECSE_4063).
- Periplasmic disulfide isomerase/thiol-disulphide oxidase (oxidized) + 2 Reduced glutathione -> Periplasmic disulfide isomerase/thiol-disulphide oxidase (reduced) + Oxidized glutathione in the periplasm. DsbG:glutathione thiotransferase, encoded by ECSE_0672.
- 2 Flavodoxin semi oxidized + Nicotinamide adenine dinucleotide phosphate - reduced -> 2 Flavodoxin reduced + H+ + Nicotinamide adenine dinucleotide phosphate in the cytosol. Flavodoxin reductase (NADPH), encoded by (ECSE_0746 and ECSE_4213) or (ECSE_3158 and ECSE_4213).
- Glutaredoxin (oxidized) + 2 Reduced glutathione -> Glutaredoxin (reduced) + Oxidized glutathione in the cytosol. Glutaredoxin reductase (EC 1.8.4.2), encoded by ECSE_1127 or ECSE_3892 or ECSE_1777 or ECSE_0907.
- 2 Reduced glutathione + Hydrogen peroxide -> Oxidized glutathione + 2 H2O in the cytosol. Glutathione peridoxase (EC 1.11.1.9), encoded by ECSE_1835.
- CO2 + H2O <-> H+ + Bicarbonate in the cytosol. HCO3 equilibration reaction (EC 4.2.1.1), encoded by ECSE_0126 or ECSE_0364.
- Oxalureate + Phosphate -> Carbamoyl phosphate + Oxamate in the cytosol. Oxamate transcarbamoylase (EC 2.1.3.5), no gene assigned.
- H2O + Phosphonate -> Hydrogen + Phosphate in the periplasm. Phosphonate hydrogenase (periplasm), encoded by ECSE_0404.
- ATP + H2O + Selenide -> AMP + Phosphate + Selenophosphate in the cytosol. Selenophosphate synthase (EC 2.7.9.3), encoded by ECSE_1935.
- Hydrogen peroxide + Reduced thioredoxin -> 2 H2O + Oxidized thioredoxin in the cytosol. Hydrogen peroxide reductase (thioredoxin) (EC 1.11.1.15, 1.11.1.16), encoded by (ECSE_2764 and ECSE_4063) or (ECSE_2764 and ECSE_2871) or ECSE_1835.
- 2 H+ + 2 Superoxide anion -> Hydrogen peroxide + O2 in the cytosol. Superoxide dismutase (EC 1.15.1.1), encoded by ECSE_4197 or ECSE_1780. Closed in the default model.
- 2 H+ + 2 Superoxide anion -> Hydrogen peroxide + O2 in the periplasm. Superoxide dismutase (EC 1.15.1.1), encoded by ECSE_1769. Closed in the default model.
- 2 H2O + O2 + Urate -> Allantoin + CO2 + Hydrogen peroxide in the cytosol. Uricase (EC 1.7.3.3), no gene assigned.
- Flavodoxin (oxidized) - obsolete + H+ + Nicotinamide adenine dinucleotide phosphate - reduced -> Flavodoxin (reduced) - obsolete + Nicotinamide adenine dinucleotide phosphate in the cytosol. Flavodoxin reductase (NADPH) (EC 1.19.1.1), encoded by (ECSE_0746 and ECSE_4213) or (ECSE_3158 and ECSE_4213).